# Cysteine-rich protein 2 (gene CRIP2, UniProt Q0VFX8, BMDBP02514)

Organism: Bos taurus
Type: enzyme
General function: Involved in zinc ion binding

## Associated metabolites
Zinc